ATP6V0D1 (ATPase, H+ transporting, lysosomal 38kDa, V0 subunit d1)
Signalling relations curated in SPIKE. Organism: Homo sapiens.

- Interacts with: EIF2B3 (IP) [PMID 16713569]; CDC123 (IP) [PMID 16713569]; HGS (IP) [PMID 16713569]; ATXN1 (IP) [PMID 16713569]; VPS52 (IP) [PMID 16713569]; CHMP4A (IP) [PMID 16713569]; METTL2B (IP) [PMID 16713569]; ALDH1B1 (IP) [PMID 16713569]; ALDOA (IP) [PMID 16713569]; ARL1 (IP) [PMID 16713569]; SMARCD1 (IP) [PMID 16713569]; SIX1 (IP) [PMID 16713569]; TLX3 (IP) [PMID 16713569]; GNAO1 (IP) [PMID 16713569]; UBE3D (IP) [PMID 16713569]; CNOT1 (IP) [PMID 16713569]; FHIT (IP) [PMID 16713569]; FEN1 (IP) [PMID 16713569]; PISD (IP) [PMID 16713569]; ATP6V1E1 (IP) [PMID 16713569]; YWHAZ (IP) [PMID 16713569]; PSMB1 (IP) [PMID 16713569]; POLD2 (IP) [PMID 16713569]; POLE3 (IP) [PMID 16713569]; ME1 (IP) [PMID 16713569]
- Interacts with: CPA4 (IP) [PMID 16713569]; APRT (IP) [PMID 16713569]; CS (IP) [PMID 16713569]; ARL4C (IP) [PMID 16713569]; CPT2 (IP) [PMID 16713569]; CILK1 (IP) [PMID 16713569]; NUS1 (IP) [PMID 16713569]; STX12 (IP) [PMID 16713569]; RRP1B (IP) [PMID 16713569]; HSD11B1 (IP) [PMID 16713569]; LMX1B (IP) [PMID 16713569]; LMX1A (IP) [PMID 16713569]